Pathway figure: FGFR1 and KLB effect on endocrine vs canonical FGF signaling
Paper: Digenic Variants in the FGF21 Signaling Pathway Associated with Severe Insulin Resistance and Pseudoacromegaly. Stephen I Stone, et al. J Endocr Soc. 2020 Dec 1;4(12):bvaa138. PMC7653638, F5
Text mining of the figure suggests these Homo sapiens genes: FGF21, FGF2, FGFR1, KLB

Caption: Model of FGFR1 and KLB effect on endocrine vs canonical FGF signaling. A) The endocrine FGF (FGF21) requires the binding of FGFR1 and a transmembrane cofactor KLB. This allows for diffusion through the blood stream and mediates its endocrine effects. B) The D1 domain of FGFR1 acts to sterically inhibit binding of FGF21 to the binding pocket between the D2 and D3 domains. KLB helps facilitate this interaction, strongly potentiating the binding of FGF21 to FGFR1. Binding of FGF21 to the FGFR1-KLB receptor complex activates an intrinsic tyrosine kinase domain leading the downstream signaling, including the phosphorylation of the extracellular signal-regulated kinase (ERK). Hypothetically the missense mutations may prevent the formation of the FGFR1-KLB receptor complex. C) In contrast to endocrine FGF signaling, canonical FGF signaling (i.e., FGF2) depends on heparin/heparan sulfate as a cofactor. Thus, this acts in a paracrine fashion. Binding of FGF2 to the FGFR1-Heparin complex stimulates activation of the tyrosine kinase domain, and subsequent ERK phosphorylation. D) Hypothetically heparan sulfate is able to overcome the FGFR1 missense mutation leading to intact downstream signaling.
